Biotin synthase (bioB, b0775, UniProt P12996)

Organism: Escherichia coli K-12 MG1655
EC: 2.8.1.6
General function: Involved in catalytic activity
Specific function: Catalyzes the conversion of dethiobiotin (DTB) to biotin by the insertion of a sulfur atom into dethiobiotin via a radical- based mechanism

Reactions
Dethiobiotin + Sulfur donor + 2 S-Adenosylmethionine + 2 e- + 2 Hydrogen ion <=> Biotin + 2 L-Methionine + 2 5'-Deoxyadenosine
[2Fe-2S] iron-sulfur cluster + S-Adenosylmethionine + Dethiobiotin => [2Fe-1S] desulfurated iron-sulfur cluster + Biotin + 5'-Deoxyadenosine + Hydrogen ion + L-Methionine

Metabolites
5'-Deoxyadenosine; a sulfurated [sulfur carrier]; Biotin; Dethiobiotin; Hydrogen ion; Hydrogen sulfide; L-Methionine; S-Adenosylmethionine

Gene Ontology
Function: binding; biotin synthase activity; catalytic activity; iron-sulfur cluster binding; metal cluster binding; sulfurtransferase activity; transferase activity; transferase activity, transferring sulfur-containing groups
Process: biotin biosynthetic process; biotin metabolic process; cellular metabolic process; cofactor metabolic process; metabolic process; small molecule metabolic process; vitamin metabolic process; water-soluble vitamin metabolic process

References
PMID 14704425, PMID 9278503, PMID 12824504, PMID 12440894, PMID 11686925, PMID 16738553, PMID 11862544, PMID 19245793, PMID 17014080, PMID 11834738, PMID 3058702, PMID 8142361